Organism: Homo sapiens

Subunits
U7 snRNA-associated Sm-like protein LSm10 (LSM10, UniProt Q969L4). Appears to function in the U7 snRNP complex that is involved in histone 3'-end processing. Increases U7 snRNA levels but not histone 3'-end pre-mRNA processing activity, when overexpressed. Required for cell cycle progression from G1 to S phases. Binds specifically to U7 snRNA. Binds to the downstream cleavage product (DCP) of histone pre-mRNA in a U7 snRNP dependent manner.
U7 snRNA-associated Sm-like protein LSm11 (LSM11, UniProt P83369). Component of the U7 snRNP complex that is involved in the histone 3'-end pre-mRNA processing (By similarity). Increases U7 snRNA levels but not histone 3'-end pre-mRNA processing activity, when overexpressed. Required for cell cycle progression from G1 to S phases. Binds specifically to the Sm-binding site of U7 snRNA.
Small nuclear ribonucleoprotein-associated proteins B and B' (SNRPB, UniProt P14678). Core component of the spliceosomal U1, U2, U4 and U5 small nuclear ribonucleoproteins (snRNPs), the building blocks of the spliceosome. Thereby, plays an important role in the splicing of cellular pre-mRNAs. Most spliceosomal snRNPs contain a common set of Sm proteins SNRPB, SNRPD1, SNRPD2, SNRPD3, SNRPE, SNRPF and SNRPG that assemble in an heptameric protein ring on the Sm site of the small nuclear RNA to form the core snRNP. As part of the U7 snRNP it is involved in histone 3'-end processing.
Small nuclear ribonucleoprotein Sm D3 (SNRPD3, UniProt P62318). Core component of the spliceosomal U1, U2, U4 and U5 small nuclear ribonucleoproteins (snRNPs), the building blocks of the spliceosome. Thereby, plays an important role in the splicing of cellular pre-mRNAs. Most spliceosomal snRNPs contain a common set of Sm proteins SNRPB, SNRPD1, SNRPD2, SNRPD3, SNRPE, SNRPF and SNRPG that assemble in an heptameric protein ring on the Sm site of the small nuclear RNA to form the core snRNP. As part of the U7 snRNP it is involved in histone 3'-end processing.
Small nuclear ribonucleoprotein E (SNRPE, UniProt P62304). Core component of the spliceosomal U1, U2, U4 and U5 small nuclear ribonucleoproteins (snRNPs), the building blocks of the spliceosome. Thereby, plays an important role in the splicing of cellular pre-mRNAs. Most spliceosomal snRNPs contain a common set of Sm proteins SNRPB, SNRPD1, SNRPD2, SNRPD3, SNRPE, SNRPF and SNRPG that assemble in an heptameric protein ring on the Sm site of the small nuclear RNA to form the core snRNP. As part of the U7 snRNP it is involved in histone 3'-end processing. May indirectly play a role in hair development.
Small nuclear ribonucleoprotein F (SNRPF, UniProt P62306). Core component of the spliceosomal U1, U2, U4 and U5 small nuclear ribonucleoproteins (snRNPs), the building blocks of the spliceosome. Thereby, plays an important role in the splicing of cellular pre-mRNAs. Most spliceosomal snRNPs contain a common set of Sm proteins SNRPB, SNRPD1, SNRPD2, SNRPD3, SNRPE, SNRPF and SNRPG that assemble in an heptameric protein ring on the Sm site of the small nuclear RNA to form the core snRNP. As part of the U7 snRNP it is involved in histone 3'-end processing.
Small nuclear ribonucleoprotein G (SNRPG, UniProt P62308). Core component of the spliceosomal U1, U2, U4 and U5 small nuclear ribonucleoproteins (snRNPs), the building blocks of the spliceosome. Thereby, plays an important role in the splicing of cellular pre-mRNAs. Most spliceosomal snRNPs contain a common set of Sm proteins SNRPB, SNRPD1, SNRPD2, SNRPD3, SNRPE, SNRPF and SNRPG that assemble in an heptameric protein ring on the Sm site of the small nuclear RNA to form the core snRNP. Appears to function in the U7 snRNP complex that is involved in histone 3'-end processing.

Enzyme or complex: SMN complex, U7 snRNA specific